CPT1A: pathway-derived functional interactions
Reactome functional interaction network. Organism: Homo sapiens.

- CPT1A is acted on by [activation] PPARD, RXRA.
- CPT1A is acted on by [expression control] CREB1, PPARA.